One subsystem of Published model mus_musculus, a genome-scale metabolic model of an organism that the file does not name: 1 reaction.
The model file names no subsystems; reactions are grouped by the subsystem or pathway that their identifiers have in BiGG, VMH, KEGG or MetaCyc, so a group may be only a fragment of its pathway.

1. Monophenol,L-dopa:oxygen oxidoreductase
   NADH + Oxygen + H+ + Tyramine <=> H2O + 4-(2-Aminoethyl)-1,2-benzenediol  (cytosol)

Subsystem: Isoquinoline alkaloid biosynthesis